Ortholog: uncharacterized protein
KEGG ortholog K09979

## Genes in model organisms
Escherichia coli K-12 MG1655: yhbP
